Pathway figure: Molecular mechanism(s) underlying the abnormal GABAAergic system in HD
Paper: Insights into GABAAergic system alteration in Huntington's disease. Yi-Ting Hsu, et al. Open Biol. 2018 Dec;8(12):180165. PMC6303784, F2

Caption: Molecular mechanism(s) underlying the abnormal GABAAergic system in HD. (a) In the normal condition, adult neurons express high KCC2 and few NKCC1 to maintain the lower intracellular chloride concentration, which results in an inward flow of chloride when GABAA receptors are activated. Astrocytes function normally for the homeostasis of glutamate, potassium and glutamate/GABA-glutamine cycle. (b) In Huntington's disease, reduced GABAA receptor-mediated neuronal inhibition is associated with enhanced NKCC1 expression and a decreased expression in KCC2 and membrane localized GABAA receptors. The dysregulated GABAAergic system might be caused by mutant HTT, excitotoxicity, neuroinflammation or other factors. Mutant HTT in neurons alters the transcription of genes (GABAAR and KCC2) through interactions with transcriptional activators (SP1) and repressors (REST/NRSF). Mutant HTT in neurons also disrupts the intracellular trafficking of GABAARs to the cellular membrane. HD astrocytes have impaired homeostasis of extracellular potassium/glutamate (due to deficits of astrocytic Kir4.1 channel and glutamate transporters, Glt-1) and cause neuronal excitability, which might be related to the changes of KCC2, NKCC1 and GABAAR. The activity of KCC2 could be affected through its interacting proteins, such as CKB and mHTT. Neuroinflammation, which is evoked by the interaction of HD astrocyte and microglia, enhances NKCC1 expression in neurons at the transcriptional level through an NF-κB-dependent pathway. HD astrocytes also have compromised astrocytic metabolism of glutamate/GABA–glutamine cycle that contributes to lower GABA synthesis.
